methionine adenosyltransferase (EC 2.5.1.6): catalytic mechanism

In biological systems, methyl groups are transferred from a small number of donors to a large number of acceptors. S-adenosylmethionine (AdoMet) is the most widespread of these donors, and is synthesised solely by the action of AdoMet synthase. The catalytic site of this enzyme, found in a cleft between two subunits, conducts an unusual reaction pathway where a triphosphate chain is cleaved from ATP as AdoMet is formed and the triphosphate is hydrolysed to diphosphate and phosphate before the product is released. There are three similar domains arranged around a pseudo-threefold symmetry axis.
Reference protein: S-adenosylmethionine synthase isoform type-2, MAT2A (P31153) of Homo sapiens (Human)
Reaction: ATP(4-) (CHEBI:30616) + water (CHEBI:15377) + L-methionine zwitterion (CHEBI:57844) => S-adenosyl-L-methionine zwitterion (CHEBI:59789) + hydrogenphosphate (CHEBI:43474) + diphosphate(3-) (CHEBI:33019)

Catalytic residues:
- Glu57 (Glu57 in PDB 5a1i chain A, CATH 3.30.300.10): metal ligand
- Lys32 (Lys32 in PDB 5a1i chain A, CATH 3.30.300.10), main-N: electrostatic stabiliser
- His29 (His29 in PDB 5a1i chain A, CATH 3.30.300.10): proton acceptor, proton donor
- Asp31 (Asp31 in PDB 5a1i chain A, CATH 3.30.300.10): electrostatic stabiliser, metal ligand
- Lys181 (Lys181 in PDB 5a1i chain A, CATH 3.30.300.10): electrostatic stabiliser
- Phe250 (Phe250 in PDB 5a1i chain A, CATH 3.30.300.10): steric role
- Asp258 (Asp258 in PDB 5a1i chain A, CATH 3.30.300.10): electrostatic stabiliser, metal ligand, steric role
- Ala259 (Ala259 in PDB 5a1i chain A, CATH 3.30.300.10), main-C: metal ligand
- Arg264 (Arg264 in PDB 5a1i chain A, CATH 3.30.300.10): electrostatic stabiliser
- Lys265 (Lys265 in PDB 5a1i chain A, CATH 3.30.300.10): electrostatic stabiliser
- Lys285 (Lys285 in PDB 5a1i chain A, CATH 3.30.300.10): electrostatic stabiliser
- Lys289 (Lys289 in PDB 5a1i chain A, CATH 3.30.300.10): electrostatic stabiliser
- Glu70 (Glu70 in PDB 5a1i chain A, CATH 3.30.300.10): electrostatic stabiliser, steric role
- Asp291 (Asp291 in PDB 5a1i chain A, CATH 3.30.300.10): electrostatic stabiliser

Mechanism proposal 1 (rating 3 of 3): The reaction involves the cleavage of the triphosphate chain from ATP, in forming the product, and hydrolysis of the PPPi moiety to PPi and Pi before the AdoMet product is released. Mechanistic studies have shown the AdoMet forming reaction to follow an SN2 mechanism, with the S atom of methionine attacking the C5 atom of ATP directly. His29 acts as a general acid, activated by the surrounding basic backbone amide groups, towards the O5' as the C5'-O5' bond cleaves. Simultaneously, the methionine sulphur attacks the developing cation. This reaction is followed by the hydrolysis of triphosphate to phosphate and pyrophosphate, providing energy for the removal of the reaction product from the active site. The reaction requires divalent metal cations for activity, two binding sites have been identified both by structural information and EPR studies.
Step 1. The C5'-O5' bond of ATP dissociates, the phosphate of the leaving group deprotonates His29, the anionic histidine is stabilised by the main chain amides of Lys32 and Asp31. A simultaneous change in the ribose ring conformation from C4'-exo to C3'-endo occurs, and the SD of methionine makes a nucleophilic attack on the C5' to form S-adenosylmethionine. His29 deprotonates the leaving group in an overall nucleophilic substitution reaction.
Step 2. Triphosphate hydrolyses to form diphosphate and monophosphate.
Chemical components: intermediate terminated, overall product formed, bimolecular nucleophilic substitution, hydrolysis, native state of enzyme regenerated, rate-determining step, intermediate collapse, dephosphorylation, overall reactant used, intermediate formation, proton transfer
References: Structure and Function ofS-Adenosylmethionine Synthetase: Crystal Structures ofS-Adenosylmethionine Synthetase with ADP, BrADP, and PPiat 2.8 Å Resolution†,‡ (PMID:8611562); The Bifunctional Active Site of S-Adenosylmethionine Synthetase: ROLES OF THE ACTIVE SITE ASPARTATES (PMID:10551856); Crystal structure of S-adenosylmethionine synthetase. (PMID:8550549); Crystal Structure of theS-Adenosylmethionine Synthetase Ternary Complex: A Novel Catalytic Mechanism ofS-Adenosylmethionine Synthesis from ATP and Met†,‡ (PMID:14967023); Flexible Loop in the Structure of S-Adenosylmethionine Synthetase Crystallized in the Tetragonal Modification (PMID:8723769); Crystallography captures catalytic steps in human methionine adenosyltransferase enzymes (PMID:26858410); An investigation of the catalytic mechanism of S-adenosylmethionine synthetase by QM/MM calculations (PMID:19699176); doi:10.1007/s11705-016-1566-2
